MNXR137942: 3-(4-Hydroxyphenyl)pyruvate keto-enol-isomerase

Reaction: 2-hydroxy-3-(4-hydroxyphenyl)prop-2-enoic acid (MNXM114441) = 3-(4-hydroxyphenyl)pyruvate (MNXM153) + H(+) (MNXM1)
Mass and charge balanced.
EC numbers: 5.3.2; 5.3.2.1 (phenylpyruvate tautomerase); 5.3.2.6 (2-hydroxymuconate tautomerase)

The same reaction in each source database:
- BiGG 34HPPYRI (3-(4-Hydroxyphenyl)pyruvate keto-enol-isomerase): 2-Hydroxy-3-(4-hydroxyphenyl)propenoate = 3-(4-Hydroxyphenyl)pyruvate
- KEGG R03342 (3-(4-hydroxyphenyl)pyruvate keto-enol-isomerase): 3-(4-Hydroxyphenyl)pyruvate <=> 2-Hydroxy-3-(4-hydroxyphenyl)propenoate
- MetaCyc RXN-19491: (4-hydroxyphenyl)-enolpyruvate <=> 3-(4-hydroxyphenyl)pyruvate
- SABIO-RK 3150: 3-(4-Hydroxyphenyl)pyruvate = 4-Hydroxy-enol-phenylpyruvate
- ModelSEED rxn02397 (3-(4-Hydroxyphenyl)pyruvate keto-enol-isomerase; R03342): p-hydroxyphenylpyruvate = 4-Hydroxy-enol-phenylpyruvate
- VMH HMR_6771: 3-(4-hydroxyphenyl)pyruvate => 2-Hydroxy-3-(4-hydroxyphenyl)propenoic acid
